Vascular barrier disruption leads to Increase, Vascular disrupting effects
Key event relationship 3028, AOP-Wiki
Upstream event: Vascular barrier disruption
Downstream event: Increase, Vascular disrupting effects

Part of:
- The AOP framework on ROS-mediated oxidative stress induced vascular disrupting effects (AOP 511)